Complex: CLDN7-TACSTD2 complex
Species: Homo sapiens
Database: CORUM
Description: TACSTD2 protein Is required for high level expression of the CLDN1 and 7 proteins and protects CLDN1 and 7 proteins from the degradation by the ubiquitin-proteasome system.
Synonyms: CLDN7-TORP2 complex
Functions: plasma membrane; regulation of cell-cell adhesion
Disease: Gelatinous drop-like dystrophy (GDLD) is a rare autosomal recessive form of corneal dystrophy. Epithelial barrier function is significantly decreased in GDLD. The tumor-associated calcium signal transducer 2 (TACSTD2) gene is a causative gene for GDLD (PMID: 33816696).
Cell line: Corneal tissue; human corneal epithelial (HCE-T) cells
Purification: coimmunoprecipitation; proximity ligation assay
Reference: PMID 20651236

Subunits (2):
- CLDN7 (claudin 7): Claudin-7
- TACSTD2 (tumor associated calcium signal transducer 2): Tumor-associated calcium signal transducer 2
